ULS1 (SGD:S000005717)
GO-CAM causal activity model. Organism: Saccharomyces cerevisiae S288C.

Annotated activities:
- ULS1 has ATP-dependent activity, acting on DNA [PMID 9271422]
- ULS1 has SUMO binding; input SMT3 [PMID 17728242]
- ULS1 acts in chromatin organization [PMID 9271422]
- ULS1 acts in mating type switching [PMID 9271422]
- ULS1 has zinc ion binding [PMID 30358795]
Other statements:
- ULS1 (located in cytoplasm) [PMID 22842922]
- ULS1 (located in kinetochore) [PMID 26906737]
- ULS1 (located in mitochondrion) [PMID 16823961]
- ULS1 (located in nucleolus) [PMID 18603780]
- ULS1 (located in nucleus) [PMID 22842922]